EC 1.4.3.3: D-amino-acid oxidase (BRENDA) (part 3 of 19)
Reaction: a D-amino acid + H2O + O2 = a 2-oxo carboxylate + NH3 + H2O2

Natural substrates and products (continued):
- D-serine + H2O + O2 -> 2-oxo-3-hydroxypropionate + NH3 + H2O2 (D-serine, an endogenous agonist of the N-methyl-D-aspartate, NMDA, receptors, is effective in the treatment of schizophrenia. However, orally administered D-serine is metabolized substantially by D-amino acid oxidase diminishing its oral bioavailability); Homo sapiens [Hashimoto 2009]
- D-serine + H2O + O2 -> 2-oxo-3-hydroxypropionate + NH3 + H2O2 (high doses of D-serine attenuate both amphetamine-induced psychomotor activity and dopamine release and also improve performance in novel object recognition); Rattus norvegicus [Smith 2009]
- D-serine + H2O + O2 -> 2-oxo-3-hydroxypropionate + NH3 + H2O2 (low catalytic efficiency and substrate affinity on the physiological substrate D-serine); Homo sapiens [Sacchi 2012]
- D-serine + H2O + O2 -> 2-oxo-3-hydroxypropionate + NH3 + H2O2 (metabolizaation of the N-methyl D-aspartate receptor co-agonist); Homo sapiens [Verrall 2009]
- D-serine + H2O + O2 -> 2-oxo-3-hydroxypropionate + NH3 + H2O2 (physiological effects of D-serine, overview); Mus musculus, Mus musculus C57/BL6J [Labrie 2009b]
- D-serine + H2O + O2 -> 2-oxo-3-hydroxypropionate + NH3 + H2O2 (the apoprotein form of hDAAO binds the substrate D-serine, which increases FAD binding thus increasing the amount of active holoenzyme in solution); Homo sapiens [Caldinelli 2010]
- D-serine + H2O + O2 -> 2-oxo-3-hydroxypropionic acid + NH3 + H2O2; Rhodotorula toruloides, Candida tropicalis, Chlorella vulgaris, Trigonopsis variabilis, [Candida] boidinii, Sus scrofa, Mus musculus [Pollegioni 1992, Yoshizawa 1986, Pistorius 1977, Simonetta 1982, Kubicek-Pranz 1985, Schraeder 1996, Simonetta 1987, Yurimoto 2001, Setoyama 2002, Miyoshi 2012]
- D-serine + H2O + O2 -> 2-oxo-3-hydroxypropionic acid + NH3 + H2O2 (astroglial enzyme plays an important role in metabolizing a neuromodulator, D-serine); Mus musculus [Park 2006]
- D-serine + H2O + O2 -> ? + NH3 + H2O2; Mus musculus [Hashimoto 2009]
- D-Thr + H2O + O2 -> 2-oxo-3-hydroxybutyrate + NH3 + H2O2; Sus scrofa [Liu 2017]
- D-threonine + H2O + O2 -> 2-oxo-3-hydroxybutyric acid + NH3 + H2O2; Chlorella vulgaris, Rhodotorula toruloides, [Candida] boidinii [Pistorius 1977, Simonetta 1987, Yurimoto 2001]
- D-Trp + H2O + O2 -> indol-3-pyruvate + NH3 + H2O2; Sus scrofa [Liu 2017]
- D-Trp + H2O + O2 -> indole-3-pyruvate + NH3 + H2O2; Mus musculus [Notarangelo 2015]
- D-tryptophan + H2O + O2 -> indol-3-pyruvic acid + NH3 + H2O2; Sus scrofa, Rhodotorula toruloides, Trigonopsis variabilis [Tosa 1974, Pollegioni 1992, Berg 1976, Kubicek-Pranz 1985, Simonetta 1987, Pollegioni 1995, Moreno 1996]
- D-tryptophan + H2O + O2 -> indole-3-pyruvic acid + NH3 + H2O2 (DAAO catalyzes the production of aryl hydrocarbon receptor, AHR, agonists through the enzymatic conversion of D-tryptophan to indole-3-pyruvic acid); Homo sapiens, Sus scrofa [Nguyen 2009]
- D-Tyr + H2O + O2 -> 4-hydroxyphenylpyruvate + NH3 + H2O2; Sus scrofa [Liu 2017]
- D-tyrosine + H2O + O2 -> 4-hydroxyphenylpyruvic acid + NH3 + H2O2; Sus scrofa, Chlorella vulgaris, Rhodotorula toruloides, Trigonopsis variabilis [Tosa 1974, Pistorius 1977, Simonetta 1982, Kubicek-Pranz 1985, Moreno 1996]
- D-Val + H2O + O2 -> 2-oxoisovalerate + NH3 + H2O2; Sus scrofa [Liu 2017]
- D-valine + H2O + O2 -> alpha-ketoisovaleric acid + NH3 + H2O2; Sus scrofa, Rhodotorula toruloides, Neurospora crassa, Chlorella vulgaris, Trigonopsis variabilis, [Candida] boidinii [Dixon 1965b, Tosa 1974, Pollegioni 1992, Rosenfeld 1977, Pistorius 1977, Kubicek-Pranz 1985, Schraeder 1996, Bergmeyer 1974, Simonetta 1987, Yurimoto 2001, Pollegioni 1995, Moreno 1996]
- Gly + H2O + O2 -> acetate + NH3 + H2O2; Sus scrofa [Liu 2017]
- glycine + 2 H2O + O2 -> 2 formic acid + NH3 + H2O2; Sus scrofa, Chlorella vulgaris [Yagi 1971, Pistorius 1977]
- glyphosate + H2O + O2 -> ?; Bradyrhizobium japonicum [Han 2015]
- phenylglycine + H2O + O2 -> benzoylformic acid + NH3 + H2O2; Trigonopsis variabilis, Rhodotorula toruloides, Sus scrofa [Kubicek-Pranz 1985, Simonetta 1987, Moreno 1996]
- thiazolidine-2-carboxylic acid + H2O + O2 -> ? + NH3 + H2O2; Sus scrofa, Rhodotorula toruloides [Dixon 1965b, Pollegioni 1992, Simonetta 1987]

Substrates and products:
- D-allo-isoleucine, D-valine, O-methyl-DL-serine, D-alanine, and D-proline are no substrates; uncultured bacterium [Ou 2015]
- D-amino acid oxidase is a flavoenzyme that catalyzes the oxidation of D-amino acids to the corresponding imino acids and hydrogen peroxide; Homo sapiens, Rattus norvegicus [Ono 2009]
- D-aspartate and D-glutamate are no substrates; Trigonopsis variabilis, Rhodotorula toruloides, Sus scrofa, Homo sapiens [Pollegioni 2007b]
- D-aspartate and glycine are no substrates; Rattus norvegicus [Frattini 2011]
- D-proline is the best substrate followed by D-methionine, D-alanine, D-norleucine, D-isoleucine, and D-phenylalanine; Sus scrofa [Pollegioni 2007b]
- DAAO is a flavoprotein that catalyzes the dehydrogenation of different D-amino acids to their imino counterparts via a reduced flavin product complex. The reduced flavin is then reoxidized by O2 to yield H2O2, whereas the imino acid spontaneously hydrolyzes to the corresponding keto acid and NH4+. DAAO is strictly stereospecific and oxidizes a variety of D-amino acids, with a preference for those having small hydrophobic side chains, followed by those bearing polar, aromatic, and basic groups; Sus scrofa [Mora 2009]
- DAAO is mainly active on neutral, hydrophobic and slightly polar D-amino acids and shows a preference for aromatic amino acids; Homo sapiens [Murtas 2017]
- DAAOs can be divided into two groups regarding their substrate specificity, the first group prefers amino acids with small apolar side chains (D-Ala is the best substrate), the second group prefers D-amino acids possessing large hydrophobic side chains such as D-Trp, D-Met, D-Val, and D-Phe, usually the small amino acid Gly and the charged (acidic or basic) amino acids are poor DAAO substrates; Trigonopsis variabilis, [Candida] boidinii, Rubrobacter xylanophilus, Mycobacterium leprae, Glutamicibacter protophormiae, Fusarium solani, Rhodotorula toruloides [Pollegioni 2008]
- DAO shows no activity with D-Asp, N-methyl-D-Asp, and D-Glu; Caenorhabditis elegans [Katane 2010b]
- activity with D-Asp is not detectable; Sus scrofa [Setoyama 2006]
- best substrate is D-valine followed by D-tryptophan, D-phenylalanine, D-alanine, and D-cysteine; Rhodotorula toruloides [Pollegioni 2007b]
- best substrate is by far D-methionine followed by D-phenylalanine, D-tryptophan, D-valin, and D-alanine; Trigonopsis variabilis [Pollegioni 2007b]
- comparison of the kinetics of trypsin cleavage of hDAAO in the presence of various ligands, overview; Homo sapiens [Caldinelli 2010]
- conversion of cephalosporine C to 7-aminocephalosporanic acid and spontaneous decarboxylation of oxoadipyl-7-amino cephalosporanic acid is promoted by the H2O2 formed in the oxidase reaction of TvDAO; Trigonopsis variabilis [Abad 2010]
- hDAAO exhibits optimal activity toward neutral D-amino acids and marginal activity toward basic ones, while acidic D-amino acids are not oxidized, structure-function relationship analysis, overview; Homo sapiens [Romano 2009]
- nearly inactive toward D-aspartic and D-glutamic acids; Trigonopsis variabilis [Khoronenkova 2008a]
- no activity with D-Pro, D-Cys, D-Asp, L-Val, L-Leu, and L-Ile; Rubrobacter xylanophilus [Takahashi 2014]
- no activity with D-Trp, D-Tyr, D-Cys, D-Gln, D-Lys, D-Arg, D-His and D-Asp; [Candida] boidinii [Tishkov 2005]
- no activity with glycine, D-serine, D-asparagine, D-aspartate, D-glutamate, D-threonine, D-tryptophan, and cephalosporin C; Glutamicibacter protophormiae [Geueke 2007]
- no substrates: L-isoleucine, L-valine, L-methionine; Rasamsonia emersonii [Shimekake 2019]
- recombinant maltose-binding protein-fusion DAAO can oxidize D-alanine and D-aspartate, but not D-leucine, D-isoleucine, and D-serine; Zea mays [Gholizadeh 2009]
- specific dynamic channel for the diffusion of O2 leads from solvent to the flavin Si-side. O2 affinity, catalytic center, and substrate binding of wild-type and mutant enzymes, molecular dynamics simulations built from the three-dimensional structure, PDB ID 1c0p, in which the ligand D-Ala is replaced by imino pyruvate, overview; Rhodotorula toruloides [Saam 2010]
- the enzyme catalyzes oxidative deamination of D-amino acids yielding hydrogen peroxide and an imino acid. The latter is further non-enzymatically hydrolyzed to an alpha-keto acid and ammonium. DAAO is highly specific towards D-isomers of amino acids, it is almost inactive towards the corresponding L-isomer; Homo sapiens, Sus scrofa, Rhodotorula toruloides [Khoronenkova 2008b]
- the enzyme catalyzes oxidative deamination of D-amino acids yielding hydrogen peroxide and an imino acid. The latter is further non-enzymatically hydrolyzed to an alpha-keto acid and ammonium. DAAO is highly specific towards D-isomers of amino acids, it is almost inactive towards the corresponding L-isomer. The wild-type enzyme is inactive towards D-Asp, being however very active with D-Ala; Trigonopsis variabilis [Khoronenkova 2008b]
- the enzyme exhibits very low activity towards basic amino acids, and it does not oxidize those with an acidic side chain; Sus scrofa [Pollegioni 2007a]
- the wild-type DAAO is mainly active on neutral D-amino acids, while basic D-amino acids are poor substrates and the acidic ones are virtually not oxidized; Rhodotorula toruloides [Boselli 2007]
- (1R)-1-(2-naphthyl)ethylamine + H2O + O2 -> 1-(naphthalen-2-yl)ethan-1-one + NH3 + H2O2 (substrate of mutant Y228L/F242I/R283G); Sus scrofa [Yasukawa 2020]
- (1R)-1-phenylethan-1-amine + H2O + O2 -> 1-phenylethan-1-one + NH3 + H2O2 (no substrate of wild-type); Sus scrofa [Yasukawa 2018]
- (1R)-1-phenylethan-1-amine + H2O + O2 -> 1-phenylethan-1-one + NH3 + H2O2 (no substrate of wild-type, but mutant Y228L/R283G); Sus scrofa [Yasukawa 2020]
- (1R)-1-phenylpropan-1-amine + H2O + O2 -> 1-phenylpropan-1-one + NH3 + H2O2 (mutant Y228L/R283G, 109% of the activity with (1R)-1-phenylethan-1-amine); Sus scrofa [Yasukawa 2020]
- (R)-alpha-methylbenzylamine + H2O + O2 -> alpha-methylbenzaldehyde + NH3 + H2O2 (substrate of mutant Y228L/R283G, the neutral amine is the substrate); Sus scrofa [Trimmer 2017]
- (RS)-1-(4-chlorophenyl)-1-phenylmethanamine + H2O + O2 -> (4-chlorophenyl)(phenyl)methanone + NH3 + H2O2 (no substrate of wild-type); Sus scrofa [Yasukawa 2018]
- 1,1-diphenylmethanamine + H2O + O2 -> diphenylmethanone + NH3 + H2O2 (no substrate of wild-type); Sus scrofa [Yasukawa 2018]
- 1-(4-fluorophenyl)ethan-1-amine + H2O + O2 -> 1-phenylethan-1-one + NH3 + H2O2 (mutant Y228L/R283G, 22.7% of the activity with (1R)-1-phenylethan-1-amine); Sus scrofa [Yasukawa 2020]
- 3,4-dihydroxy-D-phenylalanine + H2O + O2 -> 3,4-dihydroxyphenylpyruvate + NH3 + H2O2; Homo sapiens [Kawazoe 2007b]
- 4-fluoro-D-Phe + H2O + O2 -> 4-fluorophenylpyruvate + NH3 + H2O2 (82% activity compared to D-Met); uncultured bacterium [Ou 2015]
- 4-fluoro-DL-phenylalanine + H2O + O2 -> 4-fluoro-phenylpyruvate + NH3 + H2O2 (81% activity compared to D-methionine); Glutamicibacter protophormiae [Geueke 2007]
- a D-amino acid + H2O + O2 -> a 2-oxo acid + NH3 + H2O2; Rattus norvegicus [Konno 2009]
- alanine + H2O + O2 -> pyruvate + NH3 + H2O2; Homo sapiens [Madeira 2008]
- cephalosporin C + H2O + O2 -> 7-(5-oxoadipoamido)cephalosporanic acid + NH3 + H2O2; Trigonopsis variabilis, Rhodotorula toruloides, Sus scrofa, Komagataella pastoris, [Candida] boidinii, Rubrobacter xylanophilus, Mycobacterium leprae, Glutamicibacter protophormiae, Fusarium solani, Trigonopsis variabilis CBS 4095, Cyprinus carpio, Homo sapiens, Rasamsonia emersonii [Szwajcer 1985, Betancor 2003, Pollegioni 2004, Boselli 2002, Dib 2007, Tan 2007, Pollegioni 2008, Nidetzky 2007, Arroyo 2007, Boselli 2007, Kim 2008, Wang 2008b, Pollegioni 2007a, Pollegioni 2007b, Fang 2008, Kuan 2008, Rosini 2008, Liu 2008, Shimekake 2019]
- cephalosporin C + H2O + O2 -> 7-(5-oxoadipoamido)cephalosporanic acid + NH3 + H2O2 (1% of the activity with D-Ala); Fusarium oxysporum [Tishkov 2005]
- cephalosporin C + H2O + O2 -> 7-(5-oxoadipoamido)cephalosporanic acid + NH3 + H2O2 (1% of the activity with D-Met); Acrostalagmus luteoalbus [Tishkov 2005]
- cephalosporin C + H2O + O2 -> 7-(5-oxoadipoamido)cephalosporanic acid + NH3 + H2O2 (13% of the activity with D-Val); Trigonopsis variabilis [Tishkov 2005]
- cephalosporin C + H2O + O2 -> 7-(5-oxoadipoamido)cephalosporanic acid + NH3 + H2O2 (14% activity compared to D-alanine); Trigonopsis variabilis [Wang 2008a]
- cephalosporin C + H2O + O2 -> 7-(5-oxoadipoamido)cephalosporanic acid + NH3 + H2O2 (2% of the activity with D-Met); Rhodotorula toruloides [Tishkov 2005]
- cephalosporin C + H2O + O2 -> 7-(5-oxoadipoamido)cephalosporanic acid + NH3 + H2O2 (36% activity compared to D-alanine); Rhodotorula toruloides [Wang 2008a]
- cephalosporin C + H2O + O2 -> 7-aminocephalosporanic acid + ? + H2O2 (conversion of cephalosporin C to 7-aminocephalosporanic acid and spontaneous decarboxylation of oxoadipyl-7-amino cephalosporanic acid is promoted by the H2O2 formed in the oxidase reaction of TvDAO); Trigonopsis variabilis [Wong 2010]
- cephalosporin C + H2O + O2 => 7-(5-oxoadipoamido)cephalosporanic acid + NH3 + H2O2; Rhodotorula toruloides [Pollegioni 2011]
- cephalosporin C -> alpha-ketoadipinyl-7-aminocephalosporanic acid; Trigonopsis variabilis [Verweij 1993]
- D-1-naphthyl-alanine + H2O + O2 -> ?; Rhodotorula toruloides [Caligiuri 2008]
- D-1-naphthyl-glycine + H2O + O2 -> ?; Rhodotorula toruloides [Caligiuri 2008]
- D-2-chloro-phenylglycine + H2O + O2 -> (2-chlorophenyl)acetic acid + NH3 + H2O2; Rhodotorula toruloides [Caligiuri 2008]
- D-2-fluoro-phenylglycine + H2O + O2 -> (2-fluorophenyl)acetic acid + NH3 + H2O2; Rhodotorula toruloides [Caligiuri 2008]
- D-2-naphthyl-alanine + H2O + O2 -> ?; Rhodotorula toruloides [Caligiuri 2008]
- D-2-naphthyl-glycine + H2O + O2 -> ?; Rhodotorula toruloides [Caligiuri 2008]
- D-3,4-dihydroxyphenylalanine + H2O + O2 -> ?; Trigonopsis variabilis [Khoronenkova 2008a]
- D-3,4-dihydroxyphenylalanine + H2O + O2 -> ? (i.e. D-Dopa); Rattus norvegicus [Wu 2006]
- D-3,4-dihydroxyphenylalanine + H2O + O2 -> ? + H2O2 + NH3 (best substrate); Homo sapiens [Khoronenkova 2008b]
- D-4-chloro-phenylglycine + H2O + O2 -> (4-chlorophenyl)acetic acid + NH3 + H2O2; Rhodotorula toruloides [Caligiuri 2008]
- D-4-fluoro-phenylglycine + H2O + O2 -> (4-fluorophenyl)acetic acid + NH3 + H2O2; Rhodotorula toruloides [Caligiuri 2008]
- D-4-hydroxy-phenylglycine + H2O + O2 -> (4-hydroxyphenyl)acetic acid + NH3 + H2O2; Rhodotorula toruloides [Caligiuri 2008]
- D-Ala + H2O + O2 -> pyruvate + NH3 + H2O2; Rhodotorula toruloides, Sus scrofa, Trigonopsis variabilis, Cyprinus carpio, Todarodes pacificus, Homo sapiens, Rattus norvegicus [Sacchi 2002, Boselli 2004, Pollegioni 2004, Sarower 2005, Boselli 2002, Sarower 2004, Bakke 2006, Molla 2006, Setoyama 2006, Kawazoe 2006, Komarova 2012, Xie 2016, Sasabe 2014, Chang 2013, Du 2015]
- D-Ala + H2O + O2 -> pyruvate + NH3 + H2O2 (1.6% activity compared to D-Val); Rubrobacter xylanophilus [Takahashi 2014]
- D-Ala + H2O + O2 -> pyruvate + NH3 + H2O2 (104% activity compared to D-Ser); Rhodotorula toruloides [Pernot 2008]
- D-Ala + H2O + O2 -> pyruvate + NH3 + H2O2 (165% activity compared to D-Ser); Sus scrofa [Pernot 2008]
- D-Ala + H2O + O2 -> pyruvate + NH3 + H2O2 (40% of the activity with D-Pro); Sus scrofa [Tishkov 2005]
- D-Ala + H2O + O2 -> pyruvate + NH3 + H2O2 (57% of the activity with D-Met); Acrostalagmus luteoalbus [Tishkov 2005]
- D-Ala + H2O + O2 -> pyruvate + NH3 + H2O2 (71% of the activity with D-Met); Rhodotorula toruloides [Tishkov 2005]
- D-Ala + H2O + O2 -> pyruvate + NH3 + H2O2 (97% of the activity with D-Val); Trigonopsis variabilis [Tishkov 2005]
- D-Ala + H2O + O2 -> pyruvate + NH3 + H2O2 (best substrate); Candida parapsilosis, Fusarium oxysporum, [Candida] boidinii [Tishkov 2005]
- D-alanine + 2,6-dichlorophenolindophenol + H2O <=> pyruvate + reduced 2,6-dichlorophenolindophenol + H2O2; Sus scrofa [Dixon 1965b, Bergmeyer 1974]
- D-alanine + H2O + O2 -> pyruvate + H2O2 + NH3; Rhodotorula toruloides, Homo sapiens [Rosini 2017, Murtas 2017, Rachadech 2020]

References:
[Sacchi 2002] Sacchi, S.; Lorenzi, S.; Molla, G.; Pilone, M.S.; Rossetti, C.; Pollegioni, L. Engineering the substrate specificity of D-amino-acid oxidase (2002), J. Biol. Chem., 277, 27510-27516.
[Dixon 1965b] Dixon, M.; Kleppe, K. D-Amino acid oxidase II. specificity, competitive inhibition and reaction sequence (1965), Biochim. Biophys. Acta, 96, 368-382.
[Tosa 1974] Tosa, T.; Sano, R.; Chibata, I. Immobilized D-amino acid oxidase. Preparation, some enzymatic properties, and potential uses (1974), Agric. Biol. Chem., 38, 1529-1534.
[Pollegioni 1992] Pollegioni, L.; Falbo, A.; Pilone, M.S. Specificity and kinetics of Rhodotorula gracilis D-amino acid oxidase (1992), Biochim. Biophys. Acta, 1120, 11-16.
[Yoshizawa 1986] Yoshizawa, M.; Ueda, M.; Mozaffar, S.; Tanaka, A. Some properties of peroxisome-associated D-amino acid oxidase from Candida tropicalis (1986), Agric. Biol. Chem., 50, 2637-2638.
[Yagi 1971] Yagi, K. D-Amino acid oxidase and its complexes (hog kidney) (1971), Methods Enzymol., 17B, 608-622.
[Berg 1976] Berg, C.P.; Rodden, F.A. Purification of D-amino oxidase from Trigonopsis variabilis (1976), Anal. Biochem., 71, 214-222.
[Rosenfeld 1977] Rosenfeld, M.G.; Leiter, E.H. Isolation and characterization of a mitochondrial D-amino acid oxidase from Neurospora crassa (1977), Can. J. Biochem., 55, 66-74.
[Pistorius 1977] Pistorius, E.K.; Voss, H. A D-amino acid oxidase from Chlorella vulgaris (1977), Biochim. Biophys. Acta, 481, 395-406.
[Simonetta 1982] Simonetta, M.P.; Vanoni, M.A.; Curti, B. D-Amino acid oxidase activity in the yeast Rhodotorula gracilis (1982), FEMS Microbiol. Lett., 15, 27-31.
[Szwajcer 1985] Szwajcer, E.; Mosbach, K. Isolation and partial characterization of a D-amino acid oxidase active against cephalosporin. c from the yeast Trigonopsis variabilis (1985), Biotechnol. Lett., 7, 1-7.
[Kubicek-Pranz 1985] Kubicek-Pranz, E.M.; Röhr, M. D-amino acid oxidase from the yeast Trigonopsis variabilis (1985), J. Appl. Biochem., 7, 104-113.
[Schraeder 1996] Schraeder, T.; Andreesen, J.R. Properties and chemical modification of D-amino acid oxidase from Trigonopsis variabilis (1996), Arch. Microbiol., 165, 41-47.
[Bergmeyer 1974] Bergmeyer, H.U. D-Aminosäure-Oxydase (1974), Methods Enzym. Anal. , 3rd Ed. (Bergmeyer, H. U. , ed. ), 1, 460-461.
[Simonetta 1987] Simonetta, M.P.; Vanoni, M.A.; Casalin, P. Purification and properties of D-amino-acid oxidase, an inducible flavoenzyme from Rhodotorula gracilis (1987), Biochim. Biophys. Acta, 914, 136-142.
[Yurimoto 2001] Yurimoto, H.; Hasegawa, T.; Sakai, Y.; Kato, N.; Biosci. Biotechnol. Biochem. 65, 627-633 (2001) Characterization and high-level production of D-amino acid oxidase in Candida boidinii
[Setoyama 2002] Setoyama, C.; Nishina,Y.; Tamaoki, H.; Mizutani, H.; Miyahara, I.; Hirotsu, K.; Shiga, K.; Miura, R. Effects of hydrogen bond in association with flavin and substrate in flavoenzyme D-amino acid oxidase. The catalytic and structural roles of gly313 and thr317 (2002), J. Biochem., 131, 59-69.
[Pollegioni 1995] Pollegioni, L.; Ceciliani, F.; Curti, B.; Ronchi, S.; Pilone, M.S.; Biochem. J. 310, 577-583 (1995) Studies on the structural and functional aspects of Rhodotorula gracilis D-amino acid oxidase by limited trypsinolysis
[Moreno 1996] Moreno, J.A.; Montes, F.J.; Catalan, J.; Galan, M.A. Inhibition of D-amino acid oxidase by alpha-keto acids analogs of amino acids (1996), Enzyme Microb. Technol., 18, 379-382.
[Tishkov 2005] Tishkov, V.I.; Khoronenkova, S.V. D-Amino acid oxidase: structure, catalytic mechanism, and practical application (2005), Biochemistry, 70, 40-54.
[Boselli 2004] Boselli, A.; Piubelli, L.; Molla, G.; Sacchi, S.; Pilone, M.S.; Ghisla, S.; Pollegioni, L. On the mechanism of Rhodotorula gracilis D-amino acid oxidase: role of the active site serine 335 (2004), Biochim. Biophys. Acta, 1702, 19-32.
[Betancor 2003] Betancor, L.; Hidalgo, A.; Fernandez-Lorente, G.; Mateo, C.; Rodriguez, V.; Fuentes, M.; Lopez-Gallego, F.; Fernandez-Lafuente, R.; Guisan, J.M. Use of physicochemical tools to determine the choice of optimal enzyme: stabilization of D-amino acid oxidase (2003), Biotechnol. Prog., 19, 784-788.
[Pollegioni 2004] Pollegioni, L.; Caldinelli, L.; Molla, G.; Sacchi, S.; Pilone, M.S. Catalytic properties of D-amino acid oxidase in cephalosporin C bioconversion: a comparison between proteins from different sources (2004), Biotechnol. Prog., 20, 467-473.
[Sarower 2005] Sarower, M.G.; Okada, S.; Abe, H. Catalytic and structural characteristics of carp hepatopancreas D-amino acid oxidase expressed in Escherichia coli (2005), Comp. Biochem. Physiol. B, 140, 417-425.
[Boselli 2002] Boselli, A.; Sacchi, S.; Job, V.; Pilone, M.S.; Pollegioni, L. Role of tyrosine 238 in the active site of Rhodotorula gracilis D-amino acid oxidase. A site-directed mutagenesis study (2002), Eur. J. Biochem., 269, 4762-4771.
[Sarower 2004] Sarower, M.G.; Matsui, T.; Abe, H. Distribution and substrate specificity of D-amino acid and D-aspartate oxidases in marine invertebrates (2004), Science Asia, 30, 335-340.
[Verweij 1993] Verweij, J.; Vroom, E.D. Industrial transformation of penicillins and cephalosporins (1993), Rec. Trav. Chim. Pays-Bas, 112, 66-81.
[Dib 2007] Dib, I.; Stanzer, D.; Nidetzky, B. Trigonopsis variabilis D-amino aacid oxidase: control of protein quality and opportunities for biocatalysis through production in Escherichia coli (2007), Appl. Environ. Microbiol., 73, 331-333.
[Bakke 2006] Bakke, M.; Setoyama, C.; Miura, R.; Kajiyama, N. Thermostabilization of porcine kidney D-amino acid oxidase by a single amino acid substitution (2006), Biotechnol. Bioeng., 93, 1023-1027.
[Wu 2006] Wu, M.; Zhou, X.J.; Konno, R.; Wang, Y.X. D-dopa is unidirectionally converted to L-dopa by D-amino acid oxidase, followed by dopa transaminase (2006), Clin. Exp. Pharmacol. Physiol., 33, 1042-1046.
[Molla 2006] Molla, G.; Sacchi, S.; Bernasconi, M.; Pilone, M.S.; Fukui, K.; Polegioni, L. Characterization of human D-amino acid oxidase (2006), FEBS Lett., 580, 2358-2364.
[Park 2006] Park, H.K.; Shishido, Y.; Ichise-Shishido, S.; Kawazoe, T.; Ono, K.; Iwana, S.; Tomita, Y.; Yorita, K.; Sakai, T.; Fukui, K. Potential role for astroglial D-amino acid oxidase in extracellular D-serine metabolism and cytotoxicity (2006), J. Biochem., 139, 295-304.
[Setoyama 2006] Setoyama, C.; Nishina, Y.; Mizutani, H.; Miyahara, I.; Hirotsu, K.; Kamiya, N.; Shiga, K.; Miura, R. Engineering the substrate specificity of porcine kidney D-amino acid oxidase by mutagenesis of the active-site lid (2006), J. Biochem., 139, 873-879.
[Kawazoe 2006] Kawazoe, T.; Tsuge, H.; Pilone, M.S.; Fukui, K. Crystal structure of human D-amino acid oxidase: context-dependent variability of the backbone conformation of the VAAGL hydrophobic stretch located at the si-face of the flavin ring (2006), Protein Sci., 15, 2708-2717.
[Khoronenkova 2008a] Khoronenkova, S.V.; Tishkov, V.I. High-throughput screening assay for D-amino acid oxidase (2008), Anal. Biochem., 374, 405-410.
[Pernot 2008] Pernot, P.; Mothet, J.P.; Schuvailo, O.; Soldatkin, A.; Pollegioni, L.; Pilone, M.; Adeline, M.T.; Cespuglio, R.; Marinesco, S. Characterization of a yeast D-amino acid oxidase microbiosensor for D-serine detection in the central nervous system (2008), Anal. Chem., 80, 1589-1597.
[Tan 2007] Tan, Q.; Song, Q.; Zhang, Y.; Wei, D. Characterization and application of D-amino acid oxidase and catalase within permeabilized Pichia pastoris cells in bioconversions (2007), Appl. Biochem. Biotechnol., 136, 279-289.
[Geueke 2007] Geueke, B.; Weckbecker, A.; Hummel, W. Overproduction and characterization of a recombinant D-amino acid oxidase from Arthrobacter protophormiae (2007), Appl. Microbiol. Biotechnol., 74, 1240-1247.
[Pollegioni 2008] Pollegioni, L.; Molla, G.; Sacchi, S.; Rosini, E.; Verga, R.; Pilone, M.S. Properties and applications of microbial D-amino acid oxidases: current state and perspectives (2008), Appl. Microbiol. Biotechnol., 78, 1-16.
[Nidetzky 2007] Nidetzky, B. Stability and stabilization of D-amino acid oxidase from the yeast Trigonopsis variabilis (2007), Biochem. Soc. Trans., 35, 1588-1592.
[Arroyo 2007] Arroyo, M.; Menendez, M.; Garcia, J.L.; Campillo, N.; Hormigo, D.; De la Mata, I.; Castillon, M.P.; Acebal, C. The role of cofactor binding in tryptophan accessibility and conformational stability of His-tagged D-amino acid oxidase from Trigonopsis variabilis (2007), Biochim. Biophys. Acta, 1774, 556-565.
[Boselli 2007] Boselli, A.; Piubelli, L.; Molla, G.; Pilone, M.S.; Pollegioni, L.; Sacchi, S. Investigating the role of active site residues of Rhodotorula gracilis D-amino acid oxidase on its substrate specificity (2007), Biochimie, 89, 360-368.
[Kim 2008] Kim, S.; Kim, N.; Shin, C.; Kim, C. Optimization of culture condition for the production of D-amino acid oxidase in a recombinant Escherichia coli (2008), Biotechnol. Bioprocess Eng., 13, 144-149.
[Wang 2008a] Wang, S.J.; Yu, C.Y.; Lee, C.K.; Chern, M.K.; Kuan, I.C. Subunit fusion of two yeast D-amino acid oxidases enhances their thermostability and resistance to H2O2 (2008), Biotechnol. Lett., 30, 1415-1422.
[Wang 2008b] Wang, S.J.; Yu, C.Y.; Kuan, I.C. Stabilization of native and double D-amino acid oxidases from Rhodosporidium toruloides and Trigonopsis variabilis by immobilization on streptavidin-coated magnetic beads (2008), Biotechnol. Lett., 30, 1973-1981.
[Pollegioni 2007a] Pollegioni, L.; Piubelli, L.; Sacchi, S.; Pilone, M.S.; Molla, G. Physiological functions of D-amino acid oxidases: from yeast to humans (2007), Cell. Mol. Life Sci., 64, 1373-1394.
[Kawazoe 2007b] Kawazoe, T.; Park, H.K.; Iwana, S.; Tsuge, H.; Fukui, K. Human D-amino acid oxidase: an update and review (2007), Chem. Rec., 7, 305-315.
[Pollegioni 2007b] Pollegioni, L.; Sacchi, S.; Caldinelli, L.; Boselli, A.; Pilone, M.S.; Piubelli, L.; Molla, G. Engineering the properties of D-amino acid oxidases by a rational and a directed evolution approach (2007), Curr. Protein Pept. Sci., 8, 600-618.
[Fang 2008] Fang, J.; Deng, D.; Nakamura, H.; Akuta, T.; Qin, H.; Iyer, A.K.; Greish, K.; Maeda, H. Oxystress inducing antitumor therapeutics via tumor-targeted delivery of PEG-conjugated D-amino acid oxidase (2008), Int. J. Cancer, 122, 1135-1144.
[Kuan 2008] Kuan, I.; Liao, R.; Hsieh, H.; Chen, K.; Yu, C. Properties of Rhodotorula gracilis D-amino acid oxidase immobilized on magnetic beads through His-tag (2008), J. Biosci. Bioeng., 105, 110-115.
[Rosini 2008] Rosini, E.; Molla, G.; Rossetti, C.; Pilone, M.S.; Pollegioni, L.; Sacchi, S. A biosensor for all D-amino acids using evolved D-amino acid oxidase (2008), J. Biotechnol., 135, 377-384.
[Caligiuri 2008] Caligiuri, A.; DArrigo, P.; Rosini, E.; Pedrocchi-Fantoni, G.; Tessaro, D.; Molla, G.; Servi, S.; Pollegioni, L. Activity of yeast D-amino acid oxidase on aromatic unnatural amino acids (2008), J. Mol. Catal. B, 50, 93-98.
[Madeira 2008] Madeira, C.; Freitas, M.E.; Vargas-Lopes, C.; Wolosker, H.; Panizzutti, R. Increased brain D-amino acid oxidase (DAAO) activity in schizophrenia (2008), Schizophr. Res., 101, 76-83.
[Konno 2009] Konno, R.; Okamura, T.; Kasai, N.; Summer, K.H.; Niwa, A. Mutant rat strain lacking D-amino-acid oxidase (2009), Amino Acids, 37, 367-375.
[Mora 2009] Mora, M.F.; Giacomelli, C.E.; Garcia, C.D. Interaction of D-amino acid oxidase with carbon nanotubes: implications in the design of biosensors (2009), Anal. Chem., 81, 1016-1022.
[Liu 2008] Liu, Y.; Li, Q.; Zhu, H.; Yang, J. High soluble expression of D-amino acid oxidase in Escherichia coli regulated by a native promoter (2008), Appl. Biochem. Biotechnol., 158, 313-322.
[Khoronenkova 2008b] Khoronenkova, S.V.; Tishkov, V.I. D-amino acid oxidase: physiological role and applications (2008), Biochemistry (Moscow), 73, 1511-1518.
[Gholizadeh 2009] Gholizadeh, A.; Kohnehrouz, B.B.; Biochemistry (Moscow) 74, 137-144 (2009) Molecular cloning and expression in Escherichia coli of an active fused Zea mays L. D-amino acid oxidase
[Hashimoto 2009] Hashimoto, K.; Fujita, Y.; Horio, M.; Kunitachi, S.; Iyo, M.; Ferraris, D.; Tsukamoto, T. Co-administration of a D-amino acid oxidase inhibitor potentiates the efficacy of D-serine in attenuating prepulse inhibition deficits after administration of dizocilpine (2009), Biol. Psychiatry, 65, 1103-1106.
[Nguyen 2009] Nguyen, L.P.; Hsu, E.L.; Chowdhury, G.; Dostalek, M.; Guengerich, F.P.; Bradfield, C.A. D-amino acid oxidase generates agonists of the aryl hydrocarbon receptor from D-tryptophan (2009), Chem. Res. Toxicol., 22, 1897-1904.
[Ono 2009] Ono, K.; Shishido, Y.; Park, H.K.; Kawazoe, T.; Iwana, S.; Chung, S.P.; Abou El-Magd, R.M.; Yorita, K.; Okano, M.; Watanabe, T.; Sano, N.; Bando, Y.; Arima, K.; Sakai, T.; Fukui, K. Potential pathophysiological role of D-amino acid oxidase in schizophrenia: immunohistochemical and in situ hybridization study of the expression in human and rat brain (2009), J. Neural Transm., 116, 1335-1347.
[Smith 2009] Smith, S.M.; Uslaner, J.M.; Yao, L.; Mullins, C.M.; Surles, N.O.; Huszar, S.L.; McNaughton, C.H.; Pascarella, D.M.; Kandebo, M.; Hinchliffe, R.M.; Sparey, T.; Brandon, N.J.; Jones, B.; Venkatraman, S.; Young, M.B.; Sachs, N.; Jacobson, M.A.; Hutson, P.H. The behavioral and neurochemical effects of a novel D-amino acid oxidase inhibitor compound 8 [4H-thieno [3,2-b]pyrrole-5-carboxylic acid] and D-serine (2009), J. Pharmacol. Exp. Ther., 328, 921-930.
[Verrall 2009] Verrall, L.; Burnet, P.W.; Betts, J.F.; Harrison, P.J. The neurobiology of D-amino acid oxidase and its involvement in schizophrenia (2009), Mol. Psychiatry, 15, 122-137.
[Labrie 2009b] Labrie, V.; Clapcote, S.J.; Roder, J.C.; Pharmacol. Biochem. Behav. 91, 610-620 (2009) Mutant mice with reduced NMDA-NR1 glycine affinity or lack of D-amino acid oxidase function exhibit altered anxiety-like behaviors
[Romano 2009] Romano, D.; Molla, G.; Pollegioni, L.; Marinelli, F. Optimization of human D-amino acid oxidase expression in Escherichia coli (2009), Protein Expr. Purif., 68, 72-78.
[Katane 2010b] Katane, M.; Saitoh, Y.; Seida, Y.; Sekine, M.; Furuchi, T.; Homma, H.; Chem. Biodivers. 7, 1424-1434 (2010) Comparative characterization of three D-aspartate oxidases and one D-amino acid oxidase from Caenorhabditis elegans
[Saam 2010] Saam, J.; Rosini, E.; Molla, G.; Schulten, K.; Pollegioni, L.; Ghisla, S. O2 reactivity of flavoproteins: dynamic access of dioxygen to the active site and role of a H+ relay system in D-amino acid oxidase (2010), J. Biol. Chem., 285, 24439-24446.
[Abad 2010] Abad, S.; Nahalka, J.; Bergler, G.; Arnold, S.A.; Speight, R.; Fotheringham, I.; Nidetzky, B.; Glieder, A. Stepwise engineering of a Pichia pastoris D-amino acid oxidase whole cell catalyst (2010), Microb. Cell Fact., 9, 24.
[Wong 2010] Wong, K.S.; Fong, W.P.; Tsang, P.W. A single Phe54Tyr substitution improves the catalytic activity and thermostability of Trigonopsis variabilis D-amino acid oxidase (2010), New Biotechnol., 27, 78-84.
[Caldinelli 2010] Caldinelli, L.; Molla, G.; Bracci, L.; Lelli, B.; Pileri, S.; Cappelletti, P.; Sacchi, S.; Pollegioni, L. Effect of ligand binding on human D-amino acid oxidase: implications for the development of new drugs for schizophrenia treatment (2010), Protein Sci., 19, 1500-1512.
[Sacchi 2012] Sacchi, S.; Caldinelli, L.; Cappelletti, P.; Pollegioni, L.; Molla, G. Structure-function relationships in human D-amino acid oxidase (2012), Amino Acids, 43, 1833-1850.
[Miyoshi 2012] Miyoshi, Y.; Konno, R.; Sasabe, J.; Ueno, K.; Tojo, Y.; Mita, M.; Aiso, S.; Hamase, K. Alteration of intrinsic amounts of D-serine in the mice lacking serine racemase and D-amino acid oxidase (2012), Amino Acids, 43, 1919-1931.
[Komarova 2012] Komarova, N.V.; Golubev, I.V.; Khoronenkova, S.V.; Chubar, T.A.; Tishkov, V.I.; Biochemistry 77, 1181-1189 (2012) Engineering of substrate specificity of D-amino acid oxidase from the yeast Trigonopsis variabilis: directed mutagenesis of Phe258 residue
[Frattini 2011] Frattini, L.F.; Piubelli, L.; Sacchi, S.; Molla, G.; Pollegioni, L. Is rat an appropriate animal model to study the involvement of D-serine catabolism in schizophrenia? Insights from characterization of D-amino acid oxidase (2011), FEBS J., 278, 4362-4373.
[Pollegioni 2011] Pollegioni, L.; Molla, G. New biotech applications from evolved D-amino acid oxidases (2011), Trends Biotechnol., 29, 276-283.
[Ou 2015] Ou, Q.; Liu, Y.; Deng, J.; Chen, G.; Yang, Y.; Shen, P.; Wu, B.; Jiang, C. A novel D-amino acid oxidase from a contaminated agricultural soil metagenome and its characterization (2015), Antonie van Leeuwenhoek, 107, 1615-1623 .
[Takahashi 2014] Takahashi, S.; Furukawara, M.; Omae, K.; Tadokoro, N.; Saito, Y.; Abe, K.; Kera, Y. A highly stable d-amino acid oxidase of the thermophilic bacterium Rubrobacter xylanophilus (2014), Appl. Environ. Microbiol., 80, 7219-7229 .
[Xie 2016] Xie, D.; Lu, J.; Xie, J.; Cui, J.; Li, T.F.; Wang, Y.C.; Chen, Y.; Gong, N.; Li, X.Y.; Fu, L.; Wang, Y.X. Discovery and analgesic evaluation of 8-chloro-1,4-dihydropyrido[2,3-b]pyrazine-2,3-dione as a novel potent D-amino acid oxidase inhibitor (2016), Eur. J. Med. Chem., 117, 19-32 .
[Sasabe 2014] Sasabe, J.; Suzuki, M.; Imanishi, N.; Aiso, S. Activity of D-amino acid oxidase is widespread in the human central nervous system (2014), Front. Synaptic Neurosci., 6, 14 .
[Chang 2013] Chang, S.L.; Hsieh, C.H.; Chen, Y.J.; Wang, C.M.; Shih, C.S.; Huang, P.W.; Mir, A.; Lane, H.Y.; Tsai, G.E.; Chang, H.T. The C-terminal region of G72 increases D-amino acid oxidase activity (2013), Int. J. Mol. Sci., 15, 29-43 .
[Du 2015] Du, K.; Sun, J.; Song, X.; Song, C.; Feng, W. Enhancement of the solubility and stability of D-amino acid oxidase by fusion to an elastin like polypeptide (2015), J. Biotechnol., 212, 50-55 .
[Notarangelo 2015] Notarangelo, F.M.; Wang, X.D.; Horning, K.J.; Schwarcz, R. Role of D-amino acid oxidase in the production of kynurenine pathway metabolites from D-tryptophan in mice (2015), J. Neurochem., 136, 804-814.
[Han 2015] Han, H.; Zhu, B.; Fu, X.; You, S.; Wang, B.; Li, Z.; Zhao, W.; Peng, R.; Yao, Q. Overexpression of D-amino acid oxidase from Bradyrhizobium japonicum, enhances resistance to glyphosate in Arabidopsis thaliana (2015), Plant Cell Rep., 34, 2043-2051 .
[Liu 2017] Liu, Q.; Chen, L.; Zhang, Z.; Du, B.; Xiao, Y.; Yang, K.; Gong, L.; Wu, L.; Li, X.; He, Y. pH-Dependent enantioselectivity of D-amino acid oxidase in aqueous solution (2017), Sci. Rep., 7, 2994 .
[Trimmer 2017] Trimmer, E.E.; Wanninayake, U.S.; Fitzpatrick, P.F. Mechanistic studies of an amine oxidase derived from D-amino acid oxidase (2017), Biochemistry, 56, 2024-2030 .
[Yasukawa 2018] Yasukawa, K.; Motojima, F.; Ono, A.; Asano, Y. Expansion of the substrate specificity of porcine kidney D-amino acid oxidase for S-stereoselective oxidation of 4-Cl-benzhydrylamine (2018), ChemCatChem, 10, 3500-3505 .
[Yasukawa 2020] Yasukawa, K.; Kawahara, N.; Motojima, F.; Nakano, S.; Asano, Y. Porcine kidney D-amino acid oxidase-derived R-amine oxidases with new substrate specificities (2020), Enzymes, 47, 117-136 .
[Rosini 2017] Rosini, E.; Caldinelli, L.; Piubelli, L. Assays of D-amino acid oxidase activity (2017), Front. Mol. Biosci., 4, 102 .
[Murtas 2017] Murtas, G.; Sacchi, S.; Valentino, M.; Pollegioni, L. Biochemical properties of human D-amino acid oxidase (2017), Front. Mol. Biosci., 4, 88 .
[Rachadech 2020] Rachadech, W.; Kato, Y.; Abou El-Magd, R.M.; Shishido, Y.; Kim, S.H.; Sogabe, H.; Maita, N.; Yorita, K.; Fukui, K. P219L substitution in human D-amino acid oxidase impacts the ligand binding and catalytic efficiency (2020), J. Biochem., 168, 557-567 .
[Shimekake 2019] Shimekake, Y.; Furuichi, T.; Abe, K.; Kera, Y.; Takahashi, S. A novel thermostable D-amino acid oxidase of the thermophilic fungus Rasamsonia emersonii strain YA (2019), Sci. Rep., 9, 11948 .